Pathway figure: BMP/Hippo signaling modulating VEGFR pathway and angiogenic phenotype of endothelial cells
Paper: BMP6/TAZ-Hippo signaling modulates angiogenesis and endothelial cell response to VEGF. H. H. Pulkkinen, et al. Angiogenesis. 2021;24(1):129-144. PMC7921060, F6
Possible Homo sapiens genes, matched automatically to the figure's text: BMP2, BMP6, DLL4, AREG, SNAI2
Possible Mus musculus genes, matched automatically to the figure's text: Bmp2, Bmp6, Dll4, Areg, Snai2

Caption: Schematic illustration of BMP/Hippo signaling modulating VEGFR pathway and angiogenic phenotype of endothelial cells. VEGF, bone morphogenetic proteins (BMP) and TAZ-Hippo signaling have synergistic effects on endothelial cell function and sprout formation. Systemic VEGF stimulus, myocardial ischemia, and VEGF stimulus or hypoxia of primary endothelial cells regulate expression of BMPs. Mechanistically, BMP2 and BMP6 modulate VEGF-induced endothelial cell sprouting by regulating expression of tip cell associated genes VEGFR2 or DLL4. BMP6 is able to relocalize TAZ to nucleus and induce subsequent expression of Hippo target genes, and neovessel formation. Illustration was created with BioRender
